Reaction: H2O + Glycine amide <-> Glycine + NH3 (SABIO-RK)

Ochrobactrum anthropi: D-stereospecific aminopeptidase (EC 3.4.11.19).
  - H2O + Glycine amide => NH3 + Glycine; pH 8, 30 °C; concentration(Glycine amide) 0 to 0.1 M, Vmax 0.006083 katal g^-1, Km(Glycine amide) 0.0223 M